Caption: Role of Ras downstream signaling pathways in cellular processes involved in kidney fibrosis. Numerous cellular mechanisms take place during kidney fibrosis by the action of several pro-fibrotic cytokines or growth factors that activate different receptors such as tyrosine kinase. Resident fibroblasts are activated and transdifferentiated into myofibroblasts that proliferate and synthesize ECM proteins. The deposition of ECM proteins and the action of profibrotic cytokines induce renal parenchymal cell death. The activation of Ras can activate the MAPK-ERK1/2 pathway (phosphorylating Raf and MEK), being this the major mechanism that promotes cell proliferation. Resident fibroblasts are transdifferentiated into proliferating myofibroblasts that produce high amounts of ECM proteins. At the same time, several profibrotic cytokines such as TGF-β1 induce tubular cells apoptosis, and some tubular epithelial cells proliferate to counteract this cell death process. All these mechanisms are induced by the ERK1/2 pathway. The regulation (negative or positive depending on the context) of PI3K-Akt by Ras can affect other cellular processes such as ECM proteins synthesis or the promotion of tubular epithelial cells survival. In this figure we represent a Ras-expressing cell during kidney fibrosis in which Ras has been activated by growth factors and its signal has been transduced to their downstream effectors ERK and Akt.
Paper: Dissecting the Involvement of Ras GTPases in Kidney Fibrosis. José M. Muñoz-Félix, et al. Genes (Basel). 2021 Jun;12(6):800. PMC8225075, F2
Pathway figure: Dissecting the Involvement of Ras GTPases in Kidney Fibrosis
